Relations of Homo sapiens TNFRSF10D in Comparative Toxicogenomics Database, through Pathway Commons
Pathway Commons computed the links between genes from records about chemicals. Many just mean that two genes share a chemical or a treatment in the cited papers.

TNFRSF10D has its expression controlled by NOG [PMID 27188386]; TNFSF10 [PMID 17767197]; TP53 [PMID 9326928, 10777207, 11382926, 14623878, 15016801, 15289308 and 2 more]; UCA1 [PMID 29248574].
TNFRSF10D is affected by (-)-citrinin [PMID 30428381]; (-)-demecolcine [PMID 23649840]; (-)-epigallocatechin 3-gallate [PMID 22079256]; (S)-naringenin [PMID 36235125]; 3,4-dichloroaniline [PMID 24172598]; 5-fluorouracil [PMID 15585621]; Arsenic [PMID 25304211, 29248574]; Arsenic Trioxide [PMID 17530438, 27430728]; BKM120 [PMID 36139627]; CGP 52608 [PMID 28238834]; CH-223191 [PMID 29704546]; Copper [PMID 30911355]; Lactic Acid [PMID 30851411]; Licochalcone B [PMID 33647349]; N-methyl-4-phenylpyridinium [PMID 24810058]; Resveratrol [PMID 22406996]; Zinc deficiency [PMID 18593933]; acrylamide [PMID 32763439]; aflatoxin B1 [PMID 21641981, 27153756]; all-trans-retinoic acid [PMID 33167477]; aristolochic acid A [PMID 33212167]; arsenite(3-) [PMID 22959463]; azathioprine [PMID 22623647]; benzo[a]pyrene [PMID 21873647, 32234424]; benzo[a]pyrene diol epoxide I [PMID 19150397].
TNFRSF10D is affected by bisphenol A [PMID 22258036, 36235125]; butanal [PMID 26079696]; cadmium atom [PMID 35301059]; carbamazepine [PMID 25979313]; chelator [PMID 30911355]; cisplatin [PMID 21532991]; clozapine [PMID 36482696]; copper(II) sulfate [PMID 19549813]; curcumin [PMID 27430728]; cyclosporin A [PMID 27989131]; dexamethasone [PMID 25047013]; diuron [PMID 24172598]; dorsomorphin [PMID 27188386]; doxorubicin [PMID 29803840]; ethyl methanesulfonate [PMID 23649840]; formaldehyde [PMID 23649840]; geldanamycin [PMID 26705709]; hydroquinone [PMID 23416264]; iron dichloride [PMID 35984750]; leflunomide [PMID 28988120]; leptomycin B [PMID 20803015]; mercury dibromide [PMID 26272509, 27188386]; methyl methanesulfonate [PMID 23649840]; methylisothiazolinone [PMID 31629900]; methylmercury chloride [PMID 28001369].
TNFRSF10D is affected by nickel sulfate [PMID 22714537]; ochratoxin A [PMID 30428381]; osthole [PMID 29319219]; p-chloromercuribenzoic acid [PMID 27188386]; paracetamol [PMID 22230336]; phenethyl isothiocyanate [PMID 26678675]; phenylmercury acetate [PMID 26272509, 27188386]; potassium chromate [PMID 22079256]; propanal [PMID 26079696]; quercetin [PMID 21632981, 23727915, 30152185]; raloxifene hydrochloride [PMID 16202921]; sodium arsenite [PMID 34032870]; sodium dodecyl sulfate [PMID 31734321]; sotorasib [PMID 36139627]; sulforaphane [PMID 26833863]; sunitinib [PMID 31533062]; tamoxifen [PMID 17767197]; temozolomide [PMID 31758290]; thapsigargin [PMID 29453283]; trametinib [PMID 36139627]; tributylstannane [PMID 27678064]; tunicamycin [PMID 29453283]; urethane [PMID 28818685]; valproic acid [PMID 25979313]; vemurafenib [PMID 27169980].
TNFRSF10D is in a complex with RORA.